Pathway: arachidonate metabolism
Organism: Balaenoptera acutorostrata (Common minke whale) (Balaena rostrata)

Class: Lipid metabolism

Member: Cytochrome P450 1A2, gene CYP1A2, UniProt Q3LFT9, EC 1.14.14.1, 4.2.1.152
  an organic molecule + reduced [NADPH--hemoprotein reductase] + O2 => an alcohol + oxidized [NADPH--hemoprotein reductase] + H2O + H(+) [RHEA:17149]
  17beta-estradiol + reduced [NADPH--hemoprotein reductase] + O2 => 2-hydroxy-17beta-estradiol + oxidized [NADPH--hemoprotein reductase] + H2O + H(+) [RHEA:47212]
  17beta-estradiol + reduced [NADPH--hemoprotein reductase] + O2 => 4-hydroxy-17beta-estradiol + oxidized [NADPH--hemoprotein reductase] + H2O + H(+) [RHEA:47280]
  estrone + reduced [NADPH--hemoprotein reductase] + O2 => 2-hydroxyestrone + oxidized [NADPH--hemoprotein reductase] + H2O + H(+) [RHEA:47208]
  estrone + reduced [NADPH--hemoprotein reductase] + O2 => 4-hydroxyestrone + oxidized [NADPH--hemoprotein reductase] + H2O + H(+) [RHEA:47292]
  cholesterol + reduced [NADPH--hemoprotein reductase] + O2 => 25-hydroxycholesterol + oxidized [NADPH--hemoprotein reductase] + H2O + H(+) [RHEA:50256]
  all-trans-retinol + reduced [NADPH--hemoprotein reductase] + O2 => all-trans-retinal + oxidized [NADPH--hemoprotein reductase] + 2 H2O + H(+) [RHEA:42092]
  all-trans-retinal + reduced [NADPH--hemoprotein reductase] + O2 => all-trans-retinoate + oxidized [NADPH--hemoprotein reductase] + H2O + 2 H(+) [RHEA:42088]
  (5Z,8Z,11Z,14Z)-eicosatetraenoate + reduced [NADPH--hemoprotein reductase] + O2 => (14R,15S)-epoxy-(5Z,8Z,11Z)-eicosatrienoate + oxidized [NADPH--hemoprotein reductase] + H2O + H(+) [RHEA:49860]
  (5Z,8Z,11Z,14Z)-eicosatetraenoate + reduced [NADPH--hemoprotein reductase] + O2 => (14S,15R)-epoxy-(5Z,8Z,11Z)-eicosatrienoate + oxidized [NADPH--hemoprotein reductase] + H2O + H(+) [RHEA:49856]
  (5Z,8Z,11Z,14Z,17Z)-eicosapentaenoate + reduced [NADPH--hemoprotein reductase] + O2 => (17R,18S)-epoxy-(5Z,8Z,11Z,14Z)-eicosatetraenoate + oxidized [NADPH--hemoprotein reductase] + H2O + H(+) [RHEA:39779]
  (4Z,7Z,10Z,13Z,16Z,19Z)-docosahexaenoate + reduced [NADPH--hemoprotein reductase] + O2 => (19R,20S)-epoxy-(4Z,7Z,10Z,13Z,16Z)-docosapentaenoate + oxidized [NADPH--hemoprotein reductase] + H2O + H(+) [RHEA:52120]
  (5S)-hydroperoxy-(6E,8Z,11Z,14Z)-eicosatetraenoate => 5-oxo-(6E,8Z,11Z,14Z)-eicosatetraenoate + H2O [RHEA:48632]
  (12S)-hydroperoxy-(5Z,8Z,10E,14Z)-eicosatetraenoate => 12-oxo-(5Z,8Z,10E,14Z)-eicosatetraenoate + H2O [RHEA:37947]
  (15S)-hydroperoxy-(5Z,8Z,11Z,13E)-eicosatetraenoate => 15-oxo-(5Z,8Z,11Z,13E)-eicosatetraenoate + H2O [RHEA:48636]
  (13S)-hydroperoxy-(9Z,11E)-octadecadienoate => 13-oxo-(9Z,11E)-octadecadienoate + H2O [RHEA:48716]
  (5Z,8Z,11Z,14Z)-eicosatetraenoate + reduced [NADPH--hemoprotein reductase] + O2 => 13-hydroxy-(5Z,8Z,11Z,14Z)-eicosatetraenoate + oxidized [NADPH--hemoprotein reductase] + H2O + H(+) [RHEA:52292]
  (5Z,8Z,11Z,14Z)-eicosatetraenoate + reduced [NADPH--hemoprotein reductase] + O2 => 19-hydroxy-(5Z,8Z,11Z,14Z)-eicosatetraenoate + oxidized [NADPH--hemoprotein reductase] + H2O + H(+) [RHEA:39759]
  (9Z,12Z)-octadecadienoate + reduced [NADPH--hemoprotein reductase] + O2 => 11-hydroxy-(9Z,12Z)-octadecadienoate + oxidized [NADPH--hemoprotein reductase] + H2O + H(+) [RHEA:52284]
  Cofactors: heme
  Location: Endoplasmic reticulum membrane; Peripheral membrane protein. Microsome membrane; Peripheral membrane protein
  Evidence for the pathway: by similarity
